Organism: Escherichia coli str. K-12 substr. MG1655
Source: Abasy Atlas

Activated targets (5):
- csgG (b1037), curli secretion channel: strong evidence
- csgF (b1038), curli assembly component: strong evidence
- csgE (b1039), curli transport specificity factor: strong evidence
- csgD (b1040), CsgD DNA-binding transcriptional dual regulator: strong evidence
- csgA (b1042), curlin, major subunit: strong evidence

Repressed targets (3):
- mreB (b3251), MreB: strong evidence
- mreD (b3249), MreD: strong evidence
- mreC (b3250), MreC: strong evidence

Targets with both effects (2):
- ampC (b4150), β-lactamase; penicillin resistance: strong evidence
- dacC (b0839), penicillin-binding protein 6: strong evidence

Regulon: bolA regulon
Regulator gene: b0435, DNA-binding transcriptional dual regulator BolA
